A KEGG ortholog group

Reactions catalysed:
- Protein N(pi)-phospho-L-histidine + Mannitol <=> Protein histidine + D-Mannitol 1-phosphate (R02704)

Pathways:
- Fructose and mannose metabolism (map00051)
- Metabolic pathways (map01100)
- Phosphotransferase system (PTS) (map02060)

Functional classification:
- KEGG Orthology (KO) > Brite Hierarchies > Protein families: signaling and cellular processes > Transporters
- Enzymes > 2. Transferases > 2.7  Transferring phosphorus-containing groups > 2.7.1  Phosphotransferases with an alcohol group as acceptor > 2.7.1.197  protein-Npi-phosphohistidine---D-mannitol phosphotransferase
- Transporters > Phosphotransferase system (PTS) > Enzyme II > Mannitol-specific II component

This ortholog is mannitol PTS system EIIA component.
KEGG ortholog K02798
Symbol: cmtB
EC: 2.7.1.197

Genes in model organisms:
- Escherichia coli K-12 MG1655: cmtB
- Bacillus subtilis subsp. subtilis 168: mtlF

Cross-references:
- COG: COG1762
- GO: 0022872 0090565
- TC: 4.A.2.1.5 4.A.2.1.24

References:
- Sprenger GA. Two open reading frames adjacent to the Escherichia coli K-12 transketolase (tkt) gene show high similarity to the mannitol phosphotransferase system enzymes from Escherichia coli and various gram-positive bacteria. Biochim Biophys Acta 1158:103-6 (1993) PMID:8353127
